Ligand: cilobradine
Type: synthetic organic

Targets:
1. HCN1 [HCN1] (channel blocker, antagonist; pIC50 5.9; human; PMID 16387796)
2. HCN2 [HCN2] (channel blocker, antagonist; pIC50 5.1; human; PMID 16387796)
3. HCN3 [HCN3] (channel blocker, antagonist; pIC50 6.0; human; PMID 16387796)
4. HCN4 [HCN4] (channel blocker, antagonist; pIC50 6.0; human; PMID 16387796)